A KEGG ortholog group

Functional classification:
* KEGG Orthology (KO) > Brite Hierarchies > Protein families: metabolism > Polyketide biosynthesis proteins
* Polyketide biosynthesis proteins > Nonribosomal peptide synthetase (NRPS) > Linear NRPS > Cyanopeptolin synthetase

Name of this ortholog: cyanopeptolin synthetase 7
KEGG ortholog K28591
Symbol: mcnE

Cross-references:
* COG: COG1020 COG3208

References:
* Tooming-Klunderud A et al. Structural analysis of a non-ribosomal halogenated cyclic peptide and its putative operon from Microcystis: implications for evolution of cyanopeptolins. Microbiology (Reading) 153:1382-1393 (2007) PMID:17464052
